MNXR148454: Monocarboxylic acid amide amidohydrolase

Reaction: NH4(+) + Carboxylic acid = Monocarboxylic acid amide + H2O
Not balanced or not checked.
Compounds:
- NH4(+) (MNXM729302; chebi:28938), H4N, charge 1, SMILES [H][N+]([H])([H])[H]
- Carboxylic acid (MNXM739620; seedM:cpd00049), CHO2*, charge 0, SMILES [*]C(=O)O[H]
- Monocarboxylic acid amide (MNXM731274; seedM:cpd12354), CH2NO*, charge 0, SMILES [*]C(=O)N([H])[H]
- H2O (WATER; mnx:WATER), H2O, charge 0, SMILES [H]O[H]
EC numbers: 3.5.1.4 (amidase)

The same reaction in each source database:
- ModelSEED rxn06522 (Monocarboxylic acid amide amidohydrolase; R03909): H2O + Monocarboxylic acid amide = NH3 + Carboxylic acid
